Organism: Homo sapiens
Category: Metabolic

Summary:
Metabolites of Topiramate are predicted with biotransformer.

Proteins:
Cytochrome P450 3A4 (CYP3A4, P08684)

Compounds and other labels in the diagram:
Liver; Topiramate

References:
PMID 35536252

Pathway: Topiramate Predicted Metabolism Pathway new (PW176152)